Reaction: NADH (MNXM10) + 3-oxoisoapionate (MNXM1108589) + H(+) (MNXM1) = D-apionate (MNXM746408) + NAD(+) (MNXM8)
Mass and charge balanced.

The same reaction in each source database:
- KEGG: D-Apionate + NAD+ <=> 3-Oxoisoapionate + NADH + H+
- MetaCyc: D-apionate + NAD+ => 3-oxoisoapionate + NADH + H+
- Rhea: D-apionate + NAD(+) = 3-oxoisoapionate + NADH + H(+)

Names: D-apionate:NAD+ oxidoreductase (isomerizing); D-apionate oxidoisomerase
EC numbers: 1.1.1.421 (D-apionate oxidoisomerase)
Source identifiers: KEGG R12503, MetaCyc RXN-20933, Rhea 57044
MetaNetX MNXR170841
